References for The Picrotoxin (Picrotoxin) Family (TC 8.C.1)
============================================================

Erkkila, B.E., A.V. Sedelnikova, and D.S. Weiss. (2008). Stoichiometric pore mutations of the GABAAR reveal a pattern of hydrogen bonding with picrotoxin. Biophys. J. 94: 4299-4306.
Erkkila, B.E., D.S. Weiss, and V.E. Wotring. (2004). Picrotoxin-mediated antagonism of alpha3beta4 and alpha7 acetylcholine receptors. Neuroreport 15: 1969-1973.
Hawthorne, R. and J.W. Lynch. (2005). A picrotoxin-specific conformational change in the glycine receptor M2-M3 loop. J. Biol. Chem. 280: 35836-35843.